Ortholog: carboxylesterase
KEGG ortholog K03928
Symbol: yvaK
EC: 3.1.1.1

Functional classification:
  KEGG Orthology (KO) > Not Included in Pathway or Brite > Unclassified: metabolism > Enzymes with EC numbers
  Enzymes > 3. Hydrolases > 3.1  Acting on ester bonds > 3.1.1  Carboxylic-ester hydrolases > 3.1.1.1  carboxylesterase

Genes in model organisms:
  Bacillus subtilis subsp. subtilis 168: yvaK

Cross-references:
  COG: COG1647
  GO: 0004091

References:
  Henke E and Bornscheuer UT. Esterases from Bacillus subtilis and B. stearothermophilus share high sequence homology but differ substantially in their properties. Appl Microbiol Biotechnol 60:320-6 (2002) doi:10.1007/s00253-002-1126-1
